nonylphenol
Mytilus galloprovincialis, Comparative Toxicogenomics Database, MeSH C025256

Nonylphenol results in decreased phosphorylation of protein:
- STAT3, STAT5A (PMID 15242752)

Nonylphenol results in increased phosphorylation of protein:
- MAPK1 (PMID 15242752)

Interactions in context:
- Tamoxifen affects the reaction [nonylphenol results in increased phosphorylation of MAPK1 protein] (PMID 15242752)
